Quinfamide (USAN/INN)
KEGG drug D00641
Also called: Amenide (TN)

## Properties
  Formula: C16H13Cl2NO4
  Exact mass: 353.0222
  Mol weight: 354.18

## Efficacy
  Amebicide

## Comment
  Quinoline derivative

## Cross-references
  CAS: 62265-68-3
  PubChem: 7847707
  LigandBox: D00641
  NIKKAJI: J18.454C
